Olfr152: innate immunity interactions
Curated in InnateDB. Organism: Mus musculus.

Olfr152 interacts with Irf8 (physical association; Olfr152 dna). chromatin immunoprecipitation array, macrophage, ascites, PMID 21731497